Compound: H+ (part 1 of 9)
KEGG compound C00080
Also called: Hydron

Properties
* Formula: H
* Exact mass: 1.0078
* Mol weight: 1.01

Reactions
* 2 Manganese(2+) + Hydrogen peroxide + 2 H+ <=> 2 Manganese(3+) + 2 H2O (R00011, EC 1.11.1.13, 1.11.1.16)
* 2 Reduced ferredoxin + 2 H+ <=> Hydrogen + 2 Oxidized ferredoxin (R00019, EC 1.12.7.2, 1.12.99.-)
* 2 L-Glutamate + 2 Oxidized ferredoxin <=> L-Glutamine + 2-Oxoglutarate + 2 Reduced ferredoxin + 2 H+ (R00021, EC 1.4.7.1)
* 2 Hydroxylamine + 2 NAD+ <=> Hyponitrite + 2 NADH + 2 H+ (R00023, EC 1.7.1.5)
* 2 e- + 2 H+ <=> Hydrogen (R00067, EC 1.18.6.1)
* Oxygen + 4 Fe2+ + 4 H+ <=> 4 Fe3+ + 2 H2O (R00078, EC 1.16.3.1)
* Oxygen + 4 Ferrocytochrome c + 8 H+ <=> 4 Ferricytochrome c + 2 H2O + 4 H+ (R00081, EC 7.1.1.9, 1.7.2.1)
* Hydrogen peroxide + NADH + H+ <=> NAD+ + 2 H2O (R00090, EC 1.11.1.1)
* NAD+ + 2 CoA <=> CoA-disulfide + NADH + H+ (R00091)
* NAD+ + 2 Fe2+ <=> NADH + H+ + 2 Fe3+ (R00092, EC 1.16.1.7)
* 2 L-Glutamate + NAD+ <=> L-Glutamine + 2-Oxoglutarate + NADH + H+ (R00093, EC 1.4.1.14)
* 2 Glutathione + NAD+ <=> Glutathione disulfide + NADH + H+ (R00094, EC 1.8.1.7)
* NAD+ + 2 Ascorbate <=> NADH + 2 Monodehydroascorbate + H+ (R00095, EC 1.6.5.4)
* NADH + 2 Ferricytochrome b5 <=> NAD+ + 2 Ferrocytochrome b5 + H+ (R00100, EC 1.6.2.2)
* NADH + 2 Ferrileghemoglobin <=> NAD+ + 2 Ferroleghemoglobin + H+ (R00101, EC 1.6.2.6)
* NADPH + 2 Ferricytochrome <=> NADP+ + 2 Ferrocytochrome + H+ (R00106, EC 1.6.2.4)
* NADPH + 2 Ferricytochrome c2 <=> NADP+ + 2 Ferrocytochrome c2 + H+ (R00108, EC 1.6.2.5)
* NADPH + 2 Ferrileghemoglobin <=> NADP+ + 2 Ferroleghemoglobin + H+ (R00109, EC 1.6.2.6)
* NADPH + 2 N(omega)-Hydroxyarginine + 2 Oxygen + H+ <=> NADP+ + 2 Nitric oxide + 2 L-Citrulline + 2 H2O (R00111, EC 1.14.13.39)
* Hydrogen peroxide + NADPH + H+ <=> NADP+ + 2 H2O (R00113, EC 1.11.1.2)
* 2 L-Glutamate + NADP+ <=> L-Glutamine + 2-Oxoglutarate + NADPH + H+ (R00114, EC 1.4.1.13)
* 2 Glutathione + NADP+ <=> Glutathione disulfide + NADPH + H+ (R00115, EC 1.8.1.7)
* Formate + NADP+ <=> CO2 + NADPH + H+ (R00134, EC 1.17.1.10)
* Ammonia + NAD+ + H2O <=> Hydroxylamine + NADH + H+ (R00143, EC 1.7.1.10, 1.7.99.1)
* alpha-Amino acid + H2O + NAD+ <=> 2-Oxo acid + Ammonia + NADH + H+ (R00145, EC 1.4.1.1, 1.4.1.10)
* alpha-Amino acid + H2O + NADP+ <=> 2-Oxo acid + Ammonia + NADPH + H+ (R00146, EC 1.4.1.1, 1.4.1.10)
* Hydrazine + 2 e- + 2 H+ <=> 2 Ammonia (R00153, EC 1.18.6.1)
* S-Adenosyl-L-methionine + H+ <=> S-Adenosylmethioninamine + CO2 (R00178, EC 4.1.1.50)
* (S)-Lactate + 2 Ferricytochrome c <=> Pyruvate + 2 Ferrocytochrome c + 2 H+ (R00196, EC 1.1.2.3)
* (R)-Lactate + 2 Ferricytochrome c <=> Pyruvate + 2 Ferrocytochrome c + 2 H+ (R00197, EC 1.1.2.4)
* (R)-Lactate + 2 Ferricytochrome c-553 <=> Pyruvate + 2 Ferrocytochrome c-553 + 2 H+ (R00198, EC 1.1.2.5)
* Methylglyoxal + NAD+ + H2O <=> Pyruvate + NADH + H+ (R00203, EC 1.2.1.22, 1.2.1.23)
* Methylglyoxal + NADP+ + H2O <=> Pyruvate + NADPH + H+ (R00205, EC 1.2.1.49)
* Pyruvate + CoA + NAD+ <=> Acetyl-CoA + CO2 + NADH + H+ (R00209, EC 1.2.1.104)
* Pyruvate + CoA + NADP+ <=> Acetyl-CoA + CO2 + NADPH + H+ (R00210, EC 1.2.1.51)
* (S)-Malate + NAD+ <=> Pyruvate + CO2 + NADH + H+ (R00214, EC 1.1.1.38, 1.1.1.39)
* (R)-Malate + NAD+ <=> Pyruvate + CO2 + NADH + H+ (R00215, EC 1.1.1.83)
* (S)-Malate + NADP+ <=> Pyruvate + CO2 + NADPH + H+ (R00216, EC 1.1.1.40)
* Acetaldehyde + CoA + NAD+ <=> Acetyl-CoA + NADH + H+ (R00228, EC 1.2.1.10)
* L-Glutamate + NAD+ + H2O <=> 2-Oxoglutarate + Ammonia + NADH + H+ (R00243, EC 1.4.1.14, 1.4.1.2)
* L-Glutamate 5-semialdehyde + NAD+ + H2O <=> L-Glutamate + NADH + H+ (R00245, EC 1.2.1.88)
* L-Glutamate + NADP+ + H2O <=> 2-Oxoglutarate + Ammonia + NADPH + H+ (R00248, EC 1.4.1.13, 1.4.1.3)
* 2,5-Dioxopentanoate + NADP+ + H2O <=> 2-Oxoglutarate + NADPH + H+ (R00264, EC 1.2.1.26, 1.2.1.3)
* 2-Oxoglutarate + CoA + NADP+ <=> Succinyl-CoA + CO2 + NADPH + H+ (R00265)
* Isocitrate + NADP+ <=> 2-Oxoglutarate + CO2 + NADPH + H+ (R00267, EC 1.1.1.42)
* 2 Superoxide + 2 H+ <=> Hydrogen peroxide + Oxygen (R00275, EC 1.15.1.1)
* Acceptor + NADPH + H+ <=> Reduced acceptor + NADP+ (R00282, EC 1.6.99.1)
* UDP-glucose + H2O + 2 NAD+ <=> UDP-glucuronate + 2 NADH + 2 H+ (R00286, EC 1.1.1.22)
* 2 Nitric oxide + 2 Ferrocytochrome c + 2 H+ <=> Nitrous oxide + 2 Ferricytochrome c + H2O (R00294, EC 1.7.2.5)
* Trithionate + HO- + NAD+ + 2 H2O <=> 3 HSO3- + NADH + H+ (R00295, EC 1.8.1.22)
* D-Glucose + NAD+ <=> D-Glucono-1,5-lactone + NADH + H+ (R00300, EC 1.1.1.118, 1.1.1.121)
* D-Glucose + NADP+ <=> D-Glucono-1,4-lactone + NADPH + H+ (R00301, EC 1.1.1.119)
* Protoporphyrin + Fe2+ <=> Heme + 2 H+ (R00310, EC 4.98.1.1)
* (S)-Malate + NAD+ <=> Oxaloacetate + NADH + H+ (R00342, EC 1.1.1.299, 1.1.1.37)
* (S)-Malate + NADP+ <=> Oxaloacetate + NADPH + H+ (R00343, EC 1.1.1.299, 1.1.1.82)
* Glycine + H2O + 2 Ferricytochrome c <=> Glyoxylate + Ammonia + 2 Ferrocytochrome c + 2 H+ (R00364, EC 1.4.2.1)
* Glycine + H2O + NAD+ <=> Glyoxylate + Ammonia + NADH + H+ (R00365, EC 1.4.1.1, 1.4.1.10)
* N-(Carboxymethyl)-D-alanine + NAD+ + H2O <=> Glycine + Pyruvate + NADH + H+ (R00368, EC 1.5.1.22)
* Glycine + 2 Acceptor <=> Cyanide ion + CO2 + 2 Reduced acceptor + H+ (R00374, EC 1.4.99.5)
* Acyl-CoA + NAD+ <=> trans-2,3-Dehydroacyl-CoA + NADH + H+ (R00384, EC 1.3.1.44)
* Acyl-CoA + NADP+ <=> 2,3-Dehydroacyl-CoA + NADPH + H+ (R00385, EC 1.3.1.8)
* Acyl-CoA + NADP+ <=> cis-2,3-Dehydroacyl-CoA + NADPH + H+ (R00387, EC 1.3.1.37)
* L-Alanine + NAD+ + H2O <=> Pyruvate + Ammonia + NADH + H+ (R00396, EC 1.4.1.1)
* Alanopine + NAD+ + H2O <=> L-Alanine + Pyruvate + NADH + H+ (R00398, EC 1.5.1.17)
* Succinate + NAD+ <=> Fumarate + NADH + H+ (R00402, EC 1.3.1.6)
* UDP-N-acetyl-alpha-D-glucosamine + 2 NAD+ + H2O <=> UDP-N-acetyl-2-amino-2-deoxy-D-glucuronate + 2 NADH + 2 H+ (R00421, EC 1.1.1.136)
* L-Lysine + NAD+ <=> Delta1-Piperideine-2-carboxylate + Ammonia + NADH + H+ (R00445, EC 1.4.1.15)
* L-Lysine + NAD+ + H2O <=> L-2-Aminoadipate 6-semialdehyde + NADH + Ammonia + H+ (R00446, EC 1.4.1.18)
* L-Lysine + Oxygen + NADPH + H+ <=> N6-Hydroxy-L-lysine + NADP+ + H2O (R00448, EC 1.14.13.59)
* D-Lysopine + NADP+ + H2O <=> L-Lysine + Pyruvate + NADPH + H+ (R00452, EC 1.5.1.16)
* Glycolate + NADP+ <=> Glyoxylate + NADPH + H+ (R00465, EC 1.1.1.79)
* Glyoxylate + CoA + NADP+ <=> Oxalyl-CoA + NADPH + H+ (R00468, EC 1.2.1.17)
* UDP-alpha-D-galactose + 2 NAD+ + H2O <=> UDP-D-galacturonate + 2 NADH + 2 H+ (R00501, EC 1.1.1.-)
* Formate + NAD+ <=> H+ + CO2 + NADH (R00519, EC 1.17.1.9)
* Sulfite + H2O + 2 Ferricytochrome c <=> Sulfate + 2 Ferrocytochrome c + 2 H+ (R00528, EC 1.8.2.1)
* Aldehyde + NAD+ + H2O <=> Carboxylate + NADH + H+ (R00538, EC 1.2.1.3, 1.2.1.5)
* 2 L-Arginine + 4 Oxygen + 3 NADPH + 3 H+ <=> 2 Nitric oxide + 2 L-Citrulline + 3 NADP+ + 4 H2O (R00557, EC 1.14.13.39)
* L-Arginine + Oxygen + NADPH + H+ <=> N(omega)-Hydroxyarginine + NADP+ + H2O (R00558, EC 1.14.13.39)
* Octopine + NAD+ + H2O <=> L-Arginine + Pyruvate + NADH + H+ (R00562, EC 1.5.1.11)
* Nopaline + NADP+ + H2O <=> L-Arginine + 2-Oxoglutarate + NADPH + H+ (R00563, EC 1.5.1.19)
* L-Serine + NAD+ + H2O <=> Hydroxypyruvate + Ammonia + NADH + H+ (R00581, EC 1.4.1.7)
* Formaldehyde + NAD+ + H2O <=> Formate + NADH + H+ (R00604, EC 1.2.1.46)
* Methanol + NAD+ <=> Formaldehyde + NADH + H+ (R00605, EC 1.1.1.244)
* Methylamine + H2O + 2 Amicyanin <=> Formaldehyde + Ammonia + 2 Reduced amicyanin + 2 H+ (R00606, EC 1.4.9.1)
* Primary alcohol + NAD+ <=> Aldehyde + NADH + H+ (R00623, EC 1.1.1.1, 1.1.1.71)
* Secondary alcohol + NAD+ <=> Ketone + NADH + H+ (R00624, EC 1.1.1.1)
* Primary alcohol + NADP+ <=> Aldehyde + NADPH + H+ (R00625, EC 1.1.1.2, 1.1.1.71)
* Aldehyde + NAD+ + H2O <=> Fatty acid + NADH + H+ (R00631, EC 1.2.1.3, 1.2.1.5)
* Aldehyde + NADP+ + H2O <=> Carboxylate + NADPH + H+ (R00634, EC 1.2.1.4, 1.2.1.5)
* L-Galactono-1,4-lactone + 2 Ferricytochrome c <=> Ascorbate + 2 Ferrocytochrome c + 2 H+ (R00640, EC 1.3.2.3)
* N5-(L-1-Carboxyethyl)-L-ornithine + NADP+ + H2O <=> L-Ornithine + Pyruvate + NADPH + H+ (R00666, EC 1.5.1.24)
* L-Tryptophan + NAD+ + H2O <=> Indolepyruvate + Ammonia + NADH + H+ (R00675, EC 1.4.1.19)
* L-Tryptophan + NADP+ + H2O <=> Indolepyruvate + Ammonia + NADPH + H+ (R00676, EC 1.4.1.19)
* L-Phenylalanine + H2O + NAD+ <=> Phenylpyruvate + Ammonia + NADH + H+ (R00688, EC 1.4.1.20)
* Hydrogen + NAD+ <=> NADH + H+ (R00700, EC 1.12.1.2, 1.12.1.5)
* (S)-Lactate + NAD+ <=> Pyruvate + NADH + H+ (R00703, EC 1.1.1.27)
* (R)-Lactate + NAD+ <=> Pyruvate + NADH + H+ (R00704, EC 1.1.1.28)
* 3-Oxopropanoate + CoA + NAD+ <=> Acetyl-CoA + CO2 + NADH + H+ (R00705, EC 1.2.1.18, 1.2.1.27)
* 3-Oxopropanoate + CoA + NADP+ <=> Acetyl-CoA + CO2 + NADPH + H+ (R00706, EC 1.2.1.18)
* (S)-1-Pyrroline-5-carboxylate + NAD+ + 2 H2O <=> L-Glutamate + NADH + H+ (R00707, EC 1.2.1.88)
* (S)-1-Pyrroline-5-carboxylate + NADP+ + 2 H2O <=> L-Glutamate + NADPH + H+ (R00708, EC 1.2.1.88)
* Isocitrate + NAD+ <=> 2-Oxoglutarate + CO2 + NADH + H+ (R00709, EC 1.1.1.286, 1.1.1.41)
* Acetaldehyde + NAD+ + H2O <=> Acetate + NADH + H+ (R00710, EC 1.2.1.3, 1.2.1.5)
* Acetaldehyde + NADP+ + H2O <=> Acetate + NADPH + H+ (R00711, EC 1.2.1.4, 1.2.1.5)
* Succinate semialdehyde + NAD+ + H2O <=> Succinate + NADH + H+ (R00713, EC 1.2.1.16, 1.2.1.24)
* Succinate semialdehyde + NADP+ + H2O <=> Succinate + NADPH + H+ (R00714, EC 1.2.1.16, 1.2.1.79)
* N6-(L-1,3-Dicarboxypropyl)-L-lysine + NAD+ + H2O <=> L-Lysine + 2-Oxoglutarate + NADH + H+ (R00715, EC 1.5.1.7)
* N6-(L-1,3-Dicarboxypropyl)-L-lysine + NADP+ + H2O <=> L-Lysine + 2-Oxoglutarate + NADPH + H+ (R00716, EC 1.5.1.8)
* Glycolate + NAD+ <=> Glyoxylate + NADH + H+ (R00717, EC 1.1.1.26, 1.1.1.29)
* L-Arogenate + NAD+ <=> L-Tyrosine + CO2 + NADH + H+ (R00732, EC 1.3.1.43, 1.3.1.79)
* L-Arogenate + NADP+ <=> L-Tyrosine + CO2 + NADPH + H+ (R00733, EC 1.3.1.78, 1.3.1.79)
* 3-Oxopropanoate + CoA + NADP+ <=> Malonyl-CoA + NADPH + H+ (R00740, EC 1.2.1.75)
* Malonyl-CoA + NADPH + H+ <=> 3-Oxopropionyl-CoA + NADP+ + H2O (R00744)
* Ethanol + NADP+ <=> Acetaldehyde + NADPH + H+ (R00746, EC 1.1.1.2, 1.1.1.71)
* Ethanol + NAD+ <=> Acetaldehyde + NADH + H+ (R00754, EC 1.1.1.1, 1.1.1.71)
* D-Mannitol 1-phosphate + NAD+ <=> D-Fructose 6-phosphate + NADH + H+ (R00758, EC 1.1.1.17)
* Nitric oxide + H2O + Ferricytochrome c <=> Nitrite + Ferrocytochrome c + H+ (R00783, EC 1.7.2.1)
* Nitric oxide + H2O + Ferricytochrome c2 <=> Nitrite + Ferrocytochrome c2 + H+ (R00784, EC 1.7.2.1)
* Nitric oxide + H2O + Oxidized azurin <=> Nitrite + Reduced azurin + H+ (R00785, EC 1.7.2.1)
* Ammonia + 3 NAD+ + 2 H2O <=> Nitrite + 3 NADH + 3 H+ (R00787, EC 1.7.1.15, 1.7.1.4)
* Ammonia + 3 NADP+ + 2 H2O <=> Nitrite + 3 NADPH + 3 H+ (R00789, EC 1.7.1.4)
* Ammonia + 2 H2O + 6 Oxidized ferredoxin <=> Nitrite + 6 Reduced ferredoxin + 6 H+ (R00790, EC 1.7.7.1)
* Nitrite + NAD+ + H2O <=> Nitrate + NADH + H+ (R00794, EC 1.7.1.1, 1.7.1.2)
* Nitrite + NADP+ + H2O <=> Nitrate + NADPH + H+ (R00796, EC 1.7.1.2, 1.7.1.3)
* cis-1,2-Dihydrobenzene-1,2-diol + NAD+ <=> Catechol + NADH + H+ (R00812, EC 1.3.1.19)
* (1R,6S)-1,6-Dihydroxycyclohexa-2,4-diene-1-carboxylate + NAD+ <=> Catechol + NADH + CO2 + H+ (R00813, EC 1.3.1.25)
* trans-1,2-Dihydrobenzene-1,2-diol + NADP+ <=> Catechol + NADPH + H+ (R00814, EC 1.3.1.20)
* Phenol + Oxygen + NADPH + H+ <=> Catechol + NADP+ + H2O (R00815, EC 1.14.13.7)
* Salicylate + Oxygen + NADH + H+ <=> Catechol + CO2 + NAD+ + H2O (R00818, EC 1.14.13.1)
* Anthranilate + Oxygen + NADH + H+ <=> Catechol + Ammonia + CO2 + NAD+ (R00823, EC 1.14.12.1)
* Anthranilate + Oxygen + NADPH + H+ <=> Catechol + Ammonia + CO2 + NADP+ (R00825, EC 1.14.12.1)
* 2-Nitrophenol + Oxygen + 2 NADPH + 2 H+ <=> Catechol + Nitrite + 2 NADP+ + H2O (R00828, EC 1.14.13.31)
* Sorbitol 6-phosphate + NADP+ <=> D-Glucose 6-phosphate + NADPH + H+ (R00834, EC 1.1.1.200)
* D-Glucose 6-phosphate + NADP+ <=> D-Glucono-1,5-lactone 6-phosphate + NADPH + H+ (R00835, EC 1.1.1.363, 1.1.1.49)
* sn-Glycerol 3-phosphate + NAD+ <=> Glycerone phosphate + NADH + H+ (R00842, EC 1.1.1.8, 1.1.1.94)
* sn-Glycerol 3-phosphate + NADP+ <=> Glycerone phosphate + NADPH + H+ (R00844, EC 1.1.1.94)
* sn-Glycerol 3-phosphate + NADP+ <=> D-Glyceraldehyde 3-phosphate + NADPH + H+ (R00845, EC 1.1.1.177)
* Hydrogen sulfide + 3 NADP+ + 3 H2O <=> Sulfite + 3 NADPH + 3 H+ (R00858, EC 1.8.1.2)
* Hydrogen sulfide + 6 Oxidized ferredoxin + 3 H2O <=> Sulfite + 6 Reduced ferredoxin + 6 H+ (R00859, EC 1.8.7.1)
* Protein-trisulfide + NAD+ + 3 H2O <=> Protein dithiol + Sulfite + NADH + H+ (R00861, EC 1.8.1.22)
* Mannitol + 2 Ferricytochrome c <=> D-Fructose + 2 Ferrocytochrome c + 2 H+ (R00865, EC 1.1.2.2)
* Mannitol + NAD+ <=> D-Fructose + NADH + H+ (R00868, EC 1.1.1.11, 1.1.1.67)
* Mannitol + NADP+ <=> D-Fructose + NADPH + H+ (R00870, EC 1.1.1.138)
* D-Fructose + NADP+ <=> 5-Dehydro-D-fructose + NADPH + H+ (R00871, EC 1.1.1.124)
* D-Sorbitol + NAD+ <=> D-Fructose + NADH + H+ (R00875, EC 1.1.1.14, 1.1.1.15)
* GDP-mannose + H2O + 2 NAD+ <=> GDP-D-mannuronate + 2 NADH + 2 H+ (R00880, EC 1.1.1.132)
* 2 L-Cysteine + NAD+ <=> L-Cystine + H+ + NADH (R00892, EC 1.8.1.6)
* 3-Aminopropanal + NAD+ + H2O <=> beta-Alanine + NADH + H+ (R00904, EC 1.2.1.19, 1.2.1.3)
* beta-Alanopine + NAD+ + H2O <=> beta-Alanine + Pyruvate + NADH + H+ (R00906, EC 1.5.1.26)
* Propanoyl-CoA + 6 (S)-Methylmalonyl-CoA + 6 NADPH + 6 H+ <=> 6-Deoxyerythronolide B + 7 CoA + 6 CO2 + H2O + 6 NADP+ (R00918, EC 2.3.1.94)
* Propanoyl-CoA + NADP+ <=> Propenoyl-CoA + NADPH + H+ (R00919, EC 1.3.1.84, 1.3.1.-)
* 2-Methyl-3-oxopropanoate + CoA + NAD+ <=> Propanoyl-CoA + CO2 + NADH + H+ (R00922, EC 1.2.1.27)
* (S)-Methylmalonate semialdehyde + CoA + NAD+ <=> Propanoyl-CoA + CO2 + NADH + H+ (R00935, EC 1.2.1.27)
* Tetrahydrofolate + NAD+ <=> Dihydrofolate + NADH + H+ (R00936, EC 1.5.1.3)
* Tetrahydrofolate + 2 NAD+ <=> Folate + 2 NADH + 2 H+ (R00937, EC 1.5.1.3)
* Tetrahydrofolate + NADP+ <=> Dihydrofolate + NADPH + H+ (R00939, EC 1.5.1.3)
* Tetrahydrofolate + 2 NADP+ <=> Folate + 2 NADPH + 2 H+ (R00940, EC 1.5.1.3)
* 10-Formyltetrahydrofolate + NADP+ + H2O <=> Tetrahydrofolate + CO2 + NADPH + H+ (R00941, EC 1.5.1.6)
* 5,6-Dihydrouracil + NAD+ <=> Uracil + NADH + H+ (R00977, EC 1.3.1.1)
* 5,6-Dihydrouracil + NADP+ <=> Uracil + NADPH + H+ (R00978, EC 1.3.1.2)
* Anthranilate + Oxygen + NADPH + H+ <=> 2,3-Dihydroxybenzoate + Ammonia + NADP+ (R00980, EC 1.14.13.35)
* 2-Oxobutanoate + CO2 + NADH + H+ <=> D-erythro-3-Methylmalate + NAD+ (R00994, EC 1.1.1.85)
* 2-Hydroxybutanoic acid + NAD+ <=> 2-Oxobutanoate + NADH + H+ (R01000, EC 1.1.1.27)
* Glycerol + NAD+ <=> Glycerone + NADH + H+ (R01034, EC 1.1.1.6)
* Glycerol + NAD+ <=> D-Glyceraldehyde + NADH + H+ (R01036, EC 1.1.1.21, 1.1.1.72)
* Glycerol + NADP+ <=> Glycerone + NADPH + H+ (R01039, EC 1.1.1.156)
* Glycerol + NADP+ <=> D-Glyceraldehyde + NADPH + H+ (R01041, EC 1.1.1.2, 1.1.1.21)
* D-Glyceraldehyde 3-phosphate + NADP+ + H2O <=> 3-Phospho-D-glycerate + NADPH + H+ (R01058, EC 1.2.1.9, 1.2.1.90)
* D-Glyceraldehyde 3-phosphate + Orthophosphate + NAD+ <=> 3-Phospho-D-glyceroyl phosphate + NADH + H+ (R01061, EC 1.2.1.12, 1.2.1.59)
* D-Glyceraldehyde 3-phosphate + Orthophosphate + NADP+ <=> 3-Phospho-D-glyceroyl phosphate + NADPH + H+ (R01063, EC 1.2.1.13, 1.2.1.59)
* Dethiobiotin + Sulfur donor + 2 S-Adenosyl-L-methionine + 2 e- + 2 H+ <=> Biotin + 2 L-Methionine + 2 5'-Deoxyadenosine (R01078, EC 2.8.1.6)
* D-Ribose + NADP+ + H2O <=> D-Ribonate + NADPH + H+ (R01079, EC 1.1.1.115)
* L-Leucine + H2O + NAD+ <=> 4-Methyl-2-oxopentanoate + Ammonia + NADH + H+ (R01088, EC 1.4.1.9)
* D-Galactose + NADH + H+ <=> Galactitol + NAD+ (R01093, EC 1.1.1.21)
* D-Galactose + NAD+ <=> D-Galactono-1,4-lactone + NADH + H+ (R01094, EC 1.1.1.48)
* D-Galactose + NADPH + H+ <=> Galactitol + NADP+ (R01095, EC 1.1.1.21)
* D-Galactose + NADP+ <=> D-Galactono-1,5-lactone + NADPH + H+ (R01096, EC 1.1.1.120, 1.1.1.359)
* D-Galactose + NADP+ <=> D-Galactono-1,4-lactone + NADPH + H+ (R01097, EC 1.1.1.120, 1.1.1.376)
* 2 Ferricytochrome c + Nitrite + H2O <=> Nitrate + 2 Ferrocytochrome c + 2 H+ (R01106, EC 1.7.99.-)
* CMP-N-acetylneuraminate + 2 Ferrocytochrome b5 + Oxygen + 2 H+ <=> CMP-N-glycoloylneuraminate + 2 Ferricytochrome b5 + H2O (R01115, EC 1.14.18.2)
* IMP + NAD+ + H2O <=> Xanthosine 5'-phosphate + NADH + H+ (R01130, EC 1.1.1.205)
* IMP + Ammonia + NADP+ <=> GMP + NADPH + H+ (R01134, EC 1.7.1.7)
* Methane + Oxygen + NADH + H+ <=> Methanol + NAD+ + H2O (R01142, EC 1.14.13.25)
* Methane + Oxygen + NADPH + H+ <=> Methanol + NADP+ + H2O (R01143, EC 1.14.13.25)
* Methanol + 2 Ferricytochrome cL <=> Formaldehyde + 2 Ferrocytochrome cL + 2 H+ (R01146, EC 1.1.2.10, 1.1.2.7)
* L-Histidinol + 2 NAD+ + H2O <=> L-Histidine + 2 NADH + 2 H+ (R01158, EC 1.1.1.23)
* L-Histidinal + H2O + NAD+ <=> L-Histidine + NADH + H+ (R01163, EC 1.1.1.23)
* L-Histidine + 3 S-Adenosyl-L-methionine + H+ <=> Hercynine + 3 S-Adenosyl-L-homocysteine (R01169, EC 2.1.1.44)
* Butanoyl-CoA + NAD+ <=> Crotonoyl-CoA + NADH + H+ (R01171, EC 1.3.1.44)
* Butanal + CoA + NAD+ <=> Butanoyl-CoA + NADH + H+ (R01172, EC 1.2.1.10, 1.2.1.57)
* Butanal + CoA + NADP+ <=> Butanoyl-CoA + NADPH + H+ (R01173, EC 1.2.1.57)
* myo-Inositol + NAD+ <=> 2,4,6/3,5-Pentahydroxycyclohexanone + NADH + H+ (R01183, EC 1.1.1.18)
* 2 Reduced ferredoxin + NADP+ + H+ <=> 2 Oxidized ferredoxin + NADPH (R01195, EC 1.18.1.2)
* 2 Reduced ferredoxin + Acetyl-CoA + CO2 + 2 H+ <=> 2 Oxidized ferredoxin + Pyruvate + CoA (R01196, EC 1.2.7.1, 1.2.7.11)
* 2 Reduced ferredoxin + Succinyl-CoA + CO2 + 2 H+ <=> 2 Oxidized ferredoxin + 2-Oxoglutarate + CoA (R01197, EC 1.2.7.11, 1.2.7.3)
* 2 Oxidized ferredoxin + 2-Oxobutanoate + CoA <=> 2 Reduced ferredoxin + Propanoyl-CoA + CO2 + 2 H+ (R01199, EC 1.2.7.1)
* N-Acetyl-alpha-D-glucosamine + NAD+ + H2O <=> N-Acetyl-D-glucosaminate + NADH + H+ (R01202, EC 1.1.1.240)
* 3-Methyl-2-oxobutanoic acid + CoA + NAD+ <=> 2-Methylpropanoyl-CoA + CO2 + NADH + H+ (R01210, EC 1.2.1.25)
* (R)-3,3-Dimethylmalate + NAD+ <=> 3-Methyl-2-oxobutanoic acid + CO2 + NADH + H+ (R01211, EC 1.1.1.84)
* L-Valine + NADP+ + H2O <=> 3-Methyl-2-oxobutanoic acid + Ammonia + NADPH + H+ (R01212, EC 1.4.1.8)
* 5,10-Methylenetetrahydrofolate + 2 Reduced ferredoxin + 2 H+ <=> 5-Methyltetrahydrofolate + 2 Oxidized ferredoxin (R01217, EC 1.5.7.1)
* Glycine + Tetrahydrofolate + NAD+ <=> 5,10-Methylenetetrahydrofolate + Ammonia + CO2 + NADH + H+ (R01221, EC 1.4.1.27)
* 5-Methyltetrahydrofolate + NADP+ <=> 5,10-Methylenetetrahydrofolate + NADPH + H+ (R01224, EC 1.5.1.20, 1.5.1.53)
* L-Proline + NAD+ <=> 1-Pyrroline-2-carboxylate + NADH + H+ (R01246, EC 1.5.1.1, 1.5.1.49)
* L-Proline + NAD+ <=> (S)-1-Pyrroline-5-carboxylate + NADH + H+ (R01248, EC 1.5.1.2)
* L-Proline + NADP+ <=> 1-Pyrroline-2-carboxylate + NADPH + H+ (R01249, EC 1.5.1.1, 1.5.1.21)
* L-Proline + NADP+ <=> (S)-1-Pyrroline-5-carboxylate + NADPH + H+ (R01251, EC 1.5.1.2)
* L-Amino acid + NAD+ + H2O <=> 2-Oxo acid + Ammonia + NADH + H+ (R01258, EC 1.4.1.5)
* S-Adenosyl-L-methionine + Nicotinamide + H+ <=> S-Adenosyl-L-homocysteine + 1-Methylnicotinamide (R01269, EC 2.1.1.1)
* Hexadecanal + CoA + NAD+ <=> Palmitoyl-CoA + NADH + H+ (R01277, EC 1.2.1.42)
* Palmitoyl-CoA + NADP+ <=> trans-Hexadec-2-enoyl-CoA + NADPH + H+ (R01278, EC 1.3.1.38, 1.3.1.8)
* 4-Hydroxybenzaldehyde + NAD+ + H2O <=> 4-Hydroxybenzoate + NADH + H+ (R01293, EC 1.2.1.28, 1.2.1.64)
* 4-Hydroxybenzaldehyde + NADP+ + H2O <=> 4-Hydroxybenzoate + NADPH + H+ (R01294, EC 1.2.1.7, 1.2.1.96)
* 4-Hydroxybenzoate + Oxygen + NADH + H+ <=> 3,4-Dihydroxybenzoate + NAD+ + H2O (R01296, EC 1.14.13.33)
* 4-Hydroxybenzoate + Oxygen + NADH + H+ <=> Hydroquinone + CO2 + NAD+ + H2O (R01297, EC 1.14.13.64)
* 4-Hydroxybenzoate + Oxygen + NADPH + H+ <=> 3,4-Dihydroxybenzoate + NADP+ + H2O (R01298, EC 1.14.13.2, 1.14.13.33)
* 4-Hydroxybenzoate + Oxygen + NADPH + H+ <=> Hydroquinone + CO2 + NADP+ + H2O (R01299, EC 1.14.13.64)
* 4-Chlorobenzoate + H2O <=> 4-Hydroxybenzoate + Cl- + H+ (R01307, EC 3.8.1.6)
* 4-Hydroxybenzoate + Acetate + NADH + H+ <=> 4-Coumarate + 2 H2O + NAD+ (R01308)
* Glycolaldehyde + NAD+ + H2O <=> Glycolate + NADH + H+ (R01333, EC 1.2.1.21)
* 2-Oxoaldehyde + NAD+ + H2O <=> 2-Oxo acid + NADH + H+ (R01337, EC 1.2.1.23)
* 2-Oxoaldehyde + NADP+ + H2O <=> 2-Oxo acid + NADPH + H+ (R01338, EC 1.2.1.49)
* Fatty acid + Oxygen + 2 Reduced rubredoxin + 2 H+ <=> omega-Hydroxy fatty acid + 2 Oxidized rubredoxin + H2O (R01347, EC 1.14.15.3)
* (R)-3-Hydroxybutanoate + NAD+ <=> Acetoacetate + NADH + H+ (R01361, EC 1.1.1.30)
* Phenyllactate + NAD+ <=> Phenylpyruvate + NADH + H+ (R01370, EC 1.1.1.110, 1.1.1.237)
* Phenyllactate + NADP+ <=> Phenylpyruvate + NADPH + H+ (R01371, EC 1.1.1.237)
* D-Glycerate + NAD+ <=> Hydroxypyruvate + NADH + H+ (R01388, EC 1.1.1.26, 1.1.1.29)
* D-Glycerate + NADP+ <=> Hydroxypyruvate + NADPH + H+ (R01392, EC 1.1.1.79, 1.1.1.81)
* Acyl-[acyl-carrier protein] + NAD+ <=> trans-2,3-Dehydroacyl-[acyl-carrier protein] + NADH + H+ (R01403, EC 1.3.1.9)
* Acyl-[acyl-carrier protein] + NADP+ <=> trans-2,3-Dehydroacyl-[acyl-carrier protein] + NADPH + H+ (R01404, EC 1.3.1.10, 1.3.1.104)
* 5,6-Dihydrothymine + NAD+ <=> Thymine + NADH + H+ (R01414, EC 1.3.1.1)
* (R)-5,6-Dihydrothymine + NADP+ <=> Thymine + NADPH + H+ (R01415, EC 1.3.1.2)
* Benzaldehyde + NAD+ + H2O <=> Benzoate + NADH + H+ (R01419, EC 1.2.1.28)
* Benzaldehyde + NADP+ + H2O <=> Benzoate + NADPH + H+ (R01420, EC 1.2.1.7)
* Benzoate + Acetate + NADH + H+ <=> trans-Cinnamate + 2 H2O + NAD+ (R01426)
* D-Xylose + NAD+ <=> D-Xylonolactone + NADH + H+ (R01429, EC 1.1.1.121, 1.1.1.175)
* D-Xylose + NADP+ <=> D-Xylonolactone + NADPH + H+ (R01430, EC 1.1.1.179)
* Xylitol + NADP+ <=> D-Xylose + NADPH + H+ (R01431, EC 1.1.1.21, 1.1.1.307)
* L-Valine + H2O + NAD+ <=> 3-Methyl-2-oxobutanoic acid + Ammonia + NADH + H+ (R01434, EC 1.4.1.23, 1.4.1.9)
* (S)-Lactaldehyde + NAD+ + H2O <=> (S)-Lactate + NADH + H+ (R01446, EC 1.2.1.22)
* Cholesterol + NAD+ <=> 7-Dehydrocholesterol + NADH + H+ (R01451, EC 1.3.1.21)
* Cholesterol + Oxygen + NADPH + H+ <=> Cholesterol-5alpha,6alpha-epoxide + NADP+ + H2O (R01452, EC 1.14.13.-)
* Cholesterol + Oxygen + NADPH + H+ <=> Cholesterol-5beta,6beta-epoxide + NADP+ + H2O (R01453, EC 1.14.13.-)
* Cholesterol + Oxygen + 2 H+ + 2 Reduced adrenal ferredoxin <=> 20alpha-Hydroxycholesterol + H2O + 2 Oxidized adrenal ferredoxin (R01454, EC 1.14.15.6)
* Cholesterol + NADP+ <=> 7-Dehydrocholesterol + NADPH + H+ (R01456, EC 1.3.1.21)
* Cholesterol + NADP+ <=> Desmosterol + H+ + NADPH (R01457, EC 1.3.1.72)
* L-Threonine + NAD+ <=> L-2-Amino-3-oxobutanoic acid + NADH + H+ (R01465, EC 1.1.1.103)
* L-Gulonate + NADP+ <=> D-Glucuronate + NADPH + H+ (R01481, EC 1.1.1.19, 1.1.1.2)
* Aromatic aldehyde + NAD+ + H2O <=> Aromatic acid + NADH + H+ (R01486, EC 1.2.1.29)
* Aromatic primary alcohol + NAD+ <=> Aromatic aldehyde + NADH + H+ (R01487, EC 1.1.1.90)
* Aromatic primary alcohol + NADP+ <=> Aromatic aldehyde + NADPH + H+ (R01488, EC 1.1.1.91)
* Aromatic aldehyde + AMP + Diphosphate + NADP+ <=> Aromatic acid + NADPH + ATP + H+ (R01490, EC 1.2.1.30)
* (2S,3S)-2,3-Dihydro-2,3-dihydroxybenzoate + NAD+ <=> 2,3-Dihydroxybenzoate + NADH + H+ (R01505, EC 1.3.1.28)
* 3-Phospho-D-glycerate + NAD+ <=> 3-Phosphonooxypyruvate + NADH + H+ (R01513, EC 1.1.1.95)
* beta-D-Glucose + NAD+ <=> D-Glucono-1,5-lactone + NADH + H+ (R01520, EC 1.1.1.47)
* beta-D-Glucose + NADP+ <=> D-Glucono-1,5-lactone + NADPH + H+ (R01521, EC 1.1.1.47)
* D-Ribitol 5-phosphate + NAD+ <=> D-Ribulose 5-phosphate + NADH + H+ (R01524, EC 1.1.1.137)
* D-Ribitol 5-phosphate + NADP+ <=> D-Ribulose 5-phosphate + NADPH + H+ (R01525, EC 1.1.1.137, 1.1.1.405)
* 6-Phospho-D-gluconate + NADP+ <=> D-Ribulose 5-phosphate + CO2 + NADPH + H+ (R01528, EC 1.1.1.351, 1.1.1.44)
* 2-Dehydro-3-deoxy-D-gluconate + NAD+ <=> (4S)-4,6-Dihydroxy-2,5-dioxohexanoate + NADH + H+ (R01542, EC 1.1.1.125, 1.1.1.127)
* 2-Dehydro-3-deoxy-D-gluconate + NADP+ <=> (4S,5S)-4,5-Dihydroxy-2,6-dioxohexanoate + NADPH + H+ (R01543, EC 1.1.1.126)
* Acetone + NADPH + H+ <=> Propan-2-ol + NADP+ (R01550, EC 1.1.1.80)
* D-Arabinose + NAD+ <=> D-Arabinono-1,4-lactone + NADH + H+ (R01574, EC 1.1.1.116, 1.1.1.117)
* D-Arabinose + NADP+ <=> D-Arabinono-1,4-lactone + NADPH + H+ (R01575, EC 1.1.1.117, 1.1.1.427)
* N-Methyl-L-alanine + H2O + NADP+ <=> Pyruvate + Methylamine + NADPH + H+ (R01584, EC 1.4.1.17)
* 3-Oxopropanoate + NAD+ + H2O <=> Malonate + NADH + H+ (R01604, EC 1.2.1.15)
* 3-Oxopropanoate + NADP+ + H2O <=> Malonate + NADPH + H+ (R01607, EC 1.2.1.15)
* 3-Hydroxypropanoate + NAD+ <=> 3-Oxopropanoate + NADH + H+ (R01608, EC 1.1.1.59)
* 4-Hydroxycinnamyl aldehyde + CoA + NADP+ <=> p-Coumaroyl-CoA + NADPH + H+ (R01615, EC 1.2.1.44)
* 3-Hydroxybenzoate + Oxygen + NADPH + H+ <=> 3,4-Dihydroxybenzoate + NADP+ + H2O (R01628, EC 1.14.13.23)
* 3,4-Dihydroxybenzoate + Oxygen + NADH + H+ <=> Benzene-1,2,4-triol + CO2 + NAD+ + H2O (R01629, EC 1.14.13.64, 1.13.11.-)
* 3,4-Dihydroxybenzoate + Oxygen + NADPH + H+ <=> Benzene-1,2,4-triol + CO2 + NADP+ + H2O (R01630, EC 1.14.13.64, 1.13.11.-)
* (3S,4R)-3,4-Dihydroxycyclohexa-1,5-diene-1,4-dicarboxylate + NAD+ <=> 3,4-Dihydroxybenzoate + CO2 + NADH + H+ (R01633, EC 1.3.1.53)
* 4-Sulfobenzoate + Oxygen + NADH + H+ <=> 3,4-Dihydroxybenzoate + Sulfite + NAD+ (R01636, EC 1.14.12.8)
* 4-Hydroxybutanoic acid + NAD+ <=> Succinate semialdehyde + NADH + H+ (R01644, EC 1.1.1.61)
* 4-Methyl-2-oxopentanoate + CoA + NAD+ <=> 3-Methylbutanoyl-CoA + CO2 + NADH + H+ (R01651, EC 1.2.1.25)
* 5,10-Methenyltetrahydrofolate + H2O <=> 10-Formyltetrahydrofolate + H+ (R01655, EC 3.5.4.9)
* Tauropine + NAD+ + H2O <=> Taurine + Pyruvate + NADH + H+ (R01683, EC 1.5.1.23)
* Taurine + H2O + 2 Ferricytochrome c <=> Sulfoacetaldehyde + Ammonia + 2 Ferrocytochrome c + 2 H+ (R01685, EC 1.4.2.-)
* Butanoic acid + NAD+ <=> 2-Butenoate + NADH + H+ (R01689, EC 1.3.1.31)
* L-Sorbose + NADP+ <=> 5-Dehydro-D-fructose + NADPH + H+ (R01694, EC 1.1.1.123)
* Dihydrolipoamide + NAD+ <=> Lipoamide + NADH + H+ (R01698, EC 1.8.1.4)
* Hexadecanal + NAD+ + H2O <=> Hexadecanoic acid + NADH + H+ (R01704, EC 1.2.1.48)
* Pyridoxal + NAD+ <=> 4-Pyridoxolactone + NADH + H+ (R01707, EC 1.1.1.107)
* Pyridoxine + NADP+ <=> Pyridoxal + NADPH + H+ (R01708, EC 1.1.1.65)
* Nicotinate + NADP+ + H2O <=> 6-Hydroxynicotinate + NADPH + H+ (R01720, EC 1.17.1.5)
* Nicotinate D-ribonucleotide + Diphosphate + ADP + Orthophosphate <=> Nicotinate + 5-Phospho-alpha-D-ribose 1-diphosphate + ATP + H2O + H+ (R01724, EC 6.3.4.21)
* Prephenate + NAD+ <=> 3-(4-Hydroxyphenyl)pyruvate + CO2 + NADH + H+ (R01728, EC 1.3.1.12)
* Prephenate + NADP+ <=> 3-(4-Hydroxyphenyl)pyruvate + CO2 + NADPH + H+ (R01730, EC 1.3.1.13)
* (R)-Lactaldehyde + NAD+ + H2O <=> (R)-Lactate + NADH + H+ (R01735, EC 1.2.1.23)
* D-Gluconic acid + NAD+ <=> 5-Dehydro-D-gluconate + NADH + H+ (R01738, EC 1.1.1.69)
* D-Gluconic acid + NADP+ <=> 2-Keto-D-gluconic acid + NADPH + H+ (R01739, EC 1.1.1.215)
* D-Gluconic acid + NADP+ <=> 5-Dehydro-D-gluconate + NADPH + H+ (R01740, EC 1.1.1.69)
* D-Glycerate + NAD+ <=> 2-Hydroxy-3-oxopropanoate + NADH + H+ (R01745, EC 1.1.1.60)
* D-Glycerate + NADP+ <=> 2-Hydroxy-3-oxopropanoate + NADPH + H+ (R01747, EC 1.1.1.60)
* D-Glycerate + NAD+ + CO2 <=> 2-Hydroxy-3-oxosuccinate + NADH + H+ (R01749, EC 1.1.1.92)
* D-Glycerate + NADP+ + CO2 <=> 2-Hydroxy-3-oxosuccinate + NADPH + H+ (R01750, EC 1.1.1.92)
* D-Glyceraldehyde + NAD+ + H2O <=> D-Glycerate + NADH + H+ (R01752, EC 1.2.1.3)
* L-Arabinose + NAD+ <=> L-Arabinono-1,4-lactone + NADH + H+ (R01757, EC 1.1.1.376, 1.1.1.46)
* L-Arabitol + NAD+ <=> L-Arabinose + NADH + H+ (R01758, EC 1.1.1.21, 1.1.1.-)
* L-Arabitol + NADP+ <=> L-Arabinose + NADPH + H+ (R01759, EC 1.1.1.21, 1.1.1.-)
* Benzyl alcohol + NAD+ <=> Benzaldehyde + NADH + H+ (R01763, EC 1.1.1.90)
* Hypoxanthine + NAD+ + H2O <=> Xanthine + NADH + H+ (R01768, EC 1.17.1.4)
* L-Homoserine + NAD+ <=> L-Aspartate 4-semialdehyde + NADH + H+ (R01773, EC 1.1.1.3)
* L-Homoserine + NADP+ <=> L-Aspartate 4-semialdehyde + NADPH + H+ (R01775, EC 1.1.1.3)
* (3S)-3-Hydroxyacyl-CoA + NAD+ <=> 3-Oxoacyl-CoA + NADH + H+ (R01778, EC 1.1.1.211, 1.1.1.35)
* (3R)-3-Hydroxyacyl-CoA + NADP+ <=> 3-Oxoacyl-CoA + NADPH + H+ (R01779, EC 1.1.1.36)
* Ethylene glycol + NAD+ <=> Glycolaldehyde + NADH + H+ (R01781, EC 1.1.1.77, 1.1.1.-)
* D-Sorbitol + NADP+ <=> alpha-D-Glucose + NADPH + H+ (R01787, EC 1.1.1.21)
* Dihydrobiopterin + NADH + H+ <=> Tetrahydrobiopterin + NAD+ (R01793, EC 1.5.1.34)
* Dihydrobiopterin + NADPH + H+ <=> Tetrahydrobiopterin + NADP+ (R01794, EC 1.5.1.34)
* N-Acetylneuraminate + 2 Ferrocytochrome b5 + Oxygen + 2 H+ <=> N-Glycoloyl-neuraminate + 2 Ferricytochrome b5 + H2O (R01803, EC 1.14.18.2)
* Tetrahydrobiopterin + 2 NADP+ <=> Biopterin + 2 NADPH + 2 H+ (R01812, EC 1.5.1.33)
* Tetrahydrobiopterin + NADP+ <=> 6-Lactoyl-5,6,7,8-tetrahydropterin + NADPH + H+ (R01813, EC 1.1.1.153)
* D-Mannitol 1-phosphate + NADP+ <=> D-Mannose 6-phosphate + NADPH + H+ (R01817, EC 1.1.1.224)
* D-Erythrose 4-phosphate + NAD+ + H2O <=> 4-Phospho-D-erythronate + NADH + H+ (R01825, EC 1.2.1.72)
* 5beta-Androstane-3,17-dione + NADP+ <=> H+ + NADPH + Androstenedione (R01835, EC 1.3.1.3)
* Testosterone + NAD+ <=> Androstenedione + NADH + H+ (R01836, EC 1.1.1.239, 1.1.1.51)
* Dehydroepiandrosterone + NAD+ <=> Androstenedione + NADH + H+ (R01837, EC 1.1.1.145, 5.3.3.1)
* Testosterone + NADP+ <=> Androstenedione + NADPH + H+ (R01838, EC 1.1.1.51, 1.1.1.64)
* (S)-Dihydroorotate + NADP+ <=> Orotate + NADPH + H+ (R01866, EC 1.3.1.15)
* (S)-Dihydroorotate + NAD+ <=> Orotate + H+ + NADH (R01869, EC 1.3.1.14)
* Quinate + NAD+ <=> 3-Dehydroquinate + NADH + H+ (R01872, EC 1.1.1.24, 1.1.1.282)
* Thiosulfate + 2 Glutathione + H+ <=> Sulfite + Glutathione disulfide + Hydrogen sulfide (R01875, EC 2.8.1.3)
* Ribitol + 2 Ferricytochrome c <=> D-Ribulose + 2 Ferrocytochrome c + 2 H+ (R01892, EC 1.1.2.2)
* Ribitol + NAD+ <=> D-Ribulose + NADH + H+ (R01895, EC 1.1.1.56)
* Xylitol + NAD+ <=> D-Xylulose + NADH + H+ (R01896, EC 1.1.1.14, 1.1.1.9)
* Isocitrate + NADP+ <=> Oxalosuccinate + NADPH + H+ (R01899, EC 1.1.1.42)
* L-Arabitol + NAD+ <=> L-Xylulose + NADH + H+ (R01903, EC 1.1.1.12)
* Xylitol + NADP+ <=> L-Xylulose + NADPH + H+ (R01904, EC 1.1.1.10)
* (S)-Carnitine + NAD+ <=> 3-Dehydrocarnitine + NADH + H+ (R01921, EC 1.1.1.254)
* L-Carnitinamide + H2O <=> L-Carnitine + Ammonia + H+ (R01922, EC 3.5.1.73)
* 2-Oxoadipate + NADH + H+ <=> 2-Hydroxyadipate + NAD+ (R01932, EC 1.1.1.172)
* 2-Oxoadipate + CoA + NAD+ <=> Glutaryl-CoA + CO2 + NADH + H+ (R01933, EC 1.2.1.-)
* Homoisocitrate + NAD+ <=> 2-Oxoadipate + CO2 + NADH + H+ (R01934, EC 1.1.1.286, 1.1.1.87)
* 2-Oxoadipate + Ammonia + NAD+ <=> 2-Aminomuconate + NADH + H+ + H2O (R01937, EC 1.5.1.-)
* 2-Oxoadipate + Ammonia + NADP+ <=> 2-Aminomuconate + NADPH + H+ + H2O (R01938, EC 1.5.1.-)
* Caffeic aldehyde + CoA + NADP+ <=> Caffeoyl-CoA + NADPH + H+ (R01941, EC 1.2.1.44)
* L-Kynurenine + Oxygen + NADPH + H+ <=> 3-Hydroxy-L-kynurenine + NADP+ + H2O (R01960, EC 1.14.13.9)
* (S)-3-Hydroxybutanoyl-CoA + NAD+ <=> Acetoacetyl-CoA + NADH + H+ (R01975, EC 1.1.1.35)
* (S)-3-Hydroxybutanoyl-CoA + NADP+ <=> Acetoacetyl-CoA + NADPH + H+ (R01976, EC 1.1.1.157)
